Organism: Streptomyces avermitilis (strain ATCC 31267 / DSM 46492 / JCM 5070 / NBRC 14893 / NCIMB 12804 / NRRL 8165 / MA-4680)

Sub-pathway: D-glyceraldehyde 3-phosphate and beta-D-fructose 6-phosphate from D-ribose 5-phosphate and D-xylulose 5-phosphate (non-oxidative stage)
Step 2 of 3: Transaldolase 1, gene tal1 (SAV_1767), UniProt Q82M93, EC 2.2.1.2
  D-sedoheptulose 7-phosphate + D-glyceraldehyde 3-phosphate = D-erythrose 4-phosphate + beta-D-fructose 6-phosphate [RHEA:17053]
  Location: Cytoplasm
  Evidence for the pathway: by sequence model
Step 2 of 3: Transaldolase 2, gene tal2 (SAV_6314), UniProt Q829U5, EC 2.2.1.2
  D-sedoheptulose 7-phosphate + D-glyceraldehyde 3-phosphate = D-erythrose 4-phosphate + beta-D-fructose 6-phosphate [RHEA:17053]
  Location: Cytoplasm
  Evidence for the pathway: by sequence model

Pathway: pentose phosphate pathway (carbohydrate degradation) in Streptomyces avermitilis (strain ATCC 31267 / DSM 46492 / JCM 5070 / NBRC 14893 / NCIMB 12804 / NRRL 8165 / MA-4680).
